Reaction: Acetyl-CoA + 1-Alkyl-sn-glycero-3-phosphate <-> Coenzyme A + 1-Alkyl-2-acetyl-sn-glycero-3-phosphate (SABIO-RK)